chromium hexavalent ion (part 6 of 8)
Homo sapiens, Comparative Toxicogenomics Database, MeSH C074702

- [zinc chromate results in increased abundance of chromium hexavalent ion] which results in increased expression of OXR1 mRNA (PMID 38479592)
- [zinc chromate results in increased abundance of chromium hexavalent ion] which results in decreased expression of OXTR mRNA (PMID 38479592)
- [zinc chromate results in increased abundance of chromium hexavalent ion] which results in increased expression of P4HA1 mRNA (PMID 38479592)
- [zinc chromate results in increased abundance of chromium hexavalent ion] which results in increased expression of P4HA2 mRNA (PMID 38479592)
- [zinc chromate results in increased abundance of chromium hexavalent ion] which results in decreased expression of PADI2 mRNA (PMID 38479592)
- [zinc chromate results in increased abundance of chromium hexavalent ion] which results in increased expression of PAGE2 mRNA (PMID 38479592)
- [zinc chromate results in increased abundance of chromium hexavalent ion] which results in increased expression of PAGE5 mRNA (PMID 38479592)
- [zinc chromate results in increased abundance of chromium hexavalent ion] which results in increased expression of PANX2 mRNA (PMID 38479592)
- [zinc chromate results in increased abundance of chromium hexavalent ion] which results in decreased expression of PAQR4 mRNA (PMID 38479592)
- [zinc chromate results in increased abundance of chromium hexavalent ion] which results in decreased expression of PARD3 mRNA (PMID 38479592)
- [zinc chromate results in increased abundance of chromium hexavalent ion] which results in increased expression of PARM1 mRNA (PMID 38479592)
- Ascorbic Acid promotes the reaction [chromium hexavalent ion results in increased cleavage of PARP1 protein] (PMID 17301063)
- N,N,N',N'-tetrakis(2-pyridylmethyl)ethylenediamine affects the reaction [chromium hexavalent ion results in increased cleavage of PARP1 protein] (PMID 15966574)
- Zinc affects the reaction [chromium hexavalent ion results in increased cleavage of PARP1 protein] (PMID 15966574)
- [zinc chromate results in increased abundance of chromium hexavalent ion] which results in decreased expression of PAXX mRNA (PMID 38479592)
- [zinc chromate results in increased abundance of chromium hexavalent ion] which results in decreased expression of PCSK9 mRNA (PMID 38479592)
- Acetylcysteine inhibits the reaction [chromium hexavalent ion results in decreased expression of PDCD4 mRNA] (PMID 27323401)
- Quercetin inhibits the reaction [chromium hexavalent ion results in decreased expression of PDCD4] (PMID 28881718)
- Quercetin inhibits the reaction [chromium hexavalent ion results in decreased expression of PDCD4 protein] (PMID 27344173)
- [zinc chromate results in increased abundance of chromium hexavalent ion] which results in increased expression of PDK4 mRNA (PMID 38479592)
- [zinc chromate results in increased abundance of chromium hexavalent ion] which results in decreased expression of PDLIM7 mRNA (PMID 38479592)
- [zinc chromate results in increased abundance of chromium hexavalent ion] which results in increased expression of PER2 mRNA (PMID 38479592)
- [zinc chromate results in increased abundance of chromium hexavalent ion] which results in decreased expression of PGP mRNA (PMID 38479592)
- [zinc chromate results in increased abundance of chromium hexavalent ion] which results in decreased expression of PHETA2 mRNA (PMID 38479592)
- [zinc chromate results in increased abundance of chromium hexavalent ion] which results in decreased expression of PHF19 mRNA (PMID 38479592)
- [zinc chromate results in increased abundance of chromium hexavalent ion] which results in increased expression of PHF3 mRNA (PMID 38479592)
- [zinc chromate results in increased abundance of chromium hexavalent ion] which results in increased expression of PHLDA1 mRNA (PMID 38479592)
- [zinc chromate results in increased abundance of chromium hexavalent ion] which results in increased expression of PHLDA3 mRNA (PMID 38479592)
- [zinc chromate results in increased abundance of chromium hexavalent ion] which results in increased expression of PIGA mRNA (PMID 38479592)
- [zinc chromate results in increased abundance of chromium hexavalent ion] which results in decreased expression of PIMREG mRNA (PMID 38479592)
- [zinc chromate results in increased abundance of chromium hexavalent ion] which results in increased expression of PJA2 mRNA (PMID 38479592)
- [zinc chromate results in increased abundance of chromium hexavalent ion] which results in decreased expression of PKMYT1 mRNA (PMID 38479592)
- [zinc chromate results in increased abundance of chromium hexavalent ion] which results in decreased expression of PLCB1 mRNA (PMID 38479592)
- [zinc chromate results in increased abundance of chromium hexavalent ion] which results in decreased expression of PLCB4 mRNA (PMID 38479592)
- [zinc chromate results in increased abundance of chromium hexavalent ion] which results in decreased expression of PLCE1 mRNA (PMID 38479592)
- [zinc chromate results in increased abundance of chromium hexavalent ion] which results in increased expression of PLEKHA5 mRNA (PMID 38479592)
- [zinc chromate results in increased abundance of chromium hexavalent ion] which results in increased expression of PLEKHB2 mRNA (PMID 38479592)
- [zinc chromate results in increased abundance of chromium hexavalent ion] which results in decreased expression of PLEKHO1 mRNA (PMID 38479592)
- [zinc chromate results in increased abundance of chromium hexavalent ion] which results in increased expression of PLIN2 mRNA (PMID 38479592)
- [zinc chromate results in increased abundance of chromium hexavalent ion] which results in decreased expression of PLK1 mRNA (PMID 38479592)
- [zinc chromate results in increased abundance of chromium hexavalent ion] which results in increased expression of PLK2 mRNA (PMID 38479592)
- [zinc chromate results in increased abundance of chromium hexavalent ion] which results in increased expression of PLK3 mRNA (PMID 38479592)
- [zinc chromate results in increased abundance of chromium hexavalent ion] which results in decreased expression of PLXDC1 mRNA (PMID 38479592)
- [zinc chromate results in increased abundance of chromium hexavalent ion] which results in increased expression of PLXDC2 mRNA (PMID 38479592)
- TP53 protein affects the reaction [chromium hexavalent ion results in increased expression of PMAIP1 protein] (PMID 16166740)
- [zinc chromate results in increased abundance of chromium hexavalent ion] which results in increased expression of PMAIP1 mRNA (PMID 38479592)
- [zinc chromate results in increased abundance of chromium hexavalent ion] which results in increased expression of PNISR mRNA (PMID 38479592)
- [zinc chromate results in increased abundance of chromium hexavalent ion] which results in increased expression of PNRC1 mRNA (PMID 38479592)
- [zinc chromate results in increased abundance of chromium hexavalent ion] which results in decreased expression of POC1A mRNA (PMID 38479592)
- [zinc chromate results in increased abundance of chromium hexavalent ion] which results in decreased expression of POLA1 mRNA (PMID 38479592)
- [zinc chromate results in increased abundance of chromium hexavalent ion] which results in decreased expression of POLA2 mRNA (PMID 38479592)
- [zinc chromate results in increased abundance of chromium hexavalent ion] which results in decreased expression of POLD1 mRNA (PMID 38479592)
- [zinc chromate results in increased abundance of chromium hexavalent ion] which results in decreased expression of POLE mRNA (PMID 38479592)
- [zinc chromate results in increased abundance of chromium hexavalent ion] which results in decreased expression of POLE2 mRNA (PMID 38479592)
- [zinc chromate results in increased abundance of chromium hexavalent ion] which results in increased expression of POLR2K mRNA (PMID 38479592)
- [zinc chromate results in increased abundance of chromium hexavalent ion] which results in decreased expression of PPARD mRNA (PMID 38479592)
- [zinc chromate results in increased abundance of chromium hexavalent ion] which results in increased expression of PPIA mRNA (PMID 38479592)
- [zinc chromate results in increased abundance of chromium hexavalent ion] which results in increased expression of PPIL4 mRNA (PMID 38479592)
- [zinc chromate results in increased abundance of chromium hexavalent ion] which results in increased expression of PPM1D mRNA (PMID 38479592)
- [zinc chromate results in increased abundance of chromium hexavalent ion] which results in decreased expression of PPM1G mRNA (PMID 38479592)
- [zinc chromate results in increased abundance of chromium hexavalent ion] which results in decreased expression of PPME1 mRNA (PMID 38479592)
- [zinc chromate results in increased abundance of chromium hexavalent ion] which results in increased expression of PPP1R15A mRNA (PMID 38479592)
- [zinc chromate results in increased abundance of chromium hexavalent ion] which results in decreased expression of PPP1R35 mRNA (PMID 38479592)
- [zinc chromate results in increased abundance of chromium hexavalent ion] which results in increased expression of PPP1R3C mRNA (PMID 38479592)
- [zinc chromate results in increased abundance of chromium hexavalent ion] which results in decreased expression of PPP2R2B mRNA (PMID 38479592)
- [zinc chromate results in increased abundance of chromium hexavalent ion] which results in increased expression of PPP4R3A mRNA (PMID 38479592)
- [zinc chromate results in increased abundance of chromium hexavalent ion] which results in increased expression of PPP4R3C mRNA (PMID 38479592)
- [zinc chromate results in increased abundance of chromium hexavalent ion] which results in increased expression of PPTC7 mRNA (PMID 38479592)
- [zinc chromate results in increased abundance of chromium hexavalent ion] which results in decreased expression of PRC1 mRNA (PMID 38479592)
- [zinc chromate results in increased abundance of chromium hexavalent ion] which results in decreased expression of PRKCA mRNA (PMID 38479592)
- [zinc chromate results in increased abundance of chromium hexavalent ion] which results in increased expression of PRNP mRNA (PMID 38479592)
- [zinc chromate results in increased abundance of chromium hexavalent ion] which results in increased expression of PRPF38B mRNA (PMID 38479592)
- [zinc chromate results in increased abundance of chromium hexavalent ion] which results in decreased expression of PRR11 mRNA (PMID 38479592)
- [zinc chromate results in increased abundance of chromium hexavalent ion] which results in increased expression of PRRC1 mRNA (PMID 38479592)
- [zinc chromate results in increased abundance of chromium hexavalent ion] which results in decreased expression of PRRX2 mRNA (PMID 38479592)
- [zinc chromate results in increased abundance of chromium hexavalent ion] which results in increased expression of PSG9 mRNA (PMID 38479592)
- [zinc chromate results in increased abundance of chromium hexavalent ion] which results in decreased expression of PSRC1 mRNA (PMID 38479592)
- Luteolin inhibits the reaction [chromium hexavalent ion results in increased expression of PTGS2 mRNA] (PMID 25448439)
- Luteolin inhibits the reaction [chromium hexavalent ion results in increased expression of PTGS2 protein] (PMID 25448439)
- Luteolin inhibits the reaction [chromium hexavalent ion results in increased phosphorylation of PTK2 protein] (PMID 25448439)
- [zinc chromate results in increased abundance of chromium hexavalent ion] which results in decreased expression of PTMA mRNA (PMID 38479592)
- [zinc chromate results in increased abundance of chromium hexavalent ion] which results in decreased expression of PTTG1 mRNA (PMID 38479592)
- [zinc chromate results in increased abundance of chromium hexavalent ion] which results in decreased expression of PYCARD mRNA (PMID 38479592)
- [zinc chromate results in increased abundance of chromium hexavalent ion] which results in decreased expression of PYCR3 mRNA (PMID 38479592)
- [zinc chromate results in increased abundance of chromium hexavalent ion] which results in increased expression of RAB12 mRNA (PMID 38479592)
- [zinc chromate results in increased abundance of chromium hexavalent ion] which results in increased expression of RAB5A mRNA (PMID 38479592)
- [zinc chromate results in increased abundance of chromium hexavalent ion] which results in decreased expression of RACGAP1 mRNA (PMID 38479592)
- RAD17 protein affects the reaction [chromium hexavalent ion results in increased phosphorylation of SMC1A protein] (PMID 16876463)
- chromium hexavalent ion affects the phosphorylation of and affects the expression of RAD51 protein (PMID 25173789)
- chromium hexavalent ion results in decreased expression of and results in decreased localization of RAD51 protein (PMID 27449664)
- [zinc chromate results in increased abundance of chromium hexavalent ion] which results in decreased expression of RAD51 mRNA (PMID 33677506, 38479592)
- [zinc chromate results in increased abundance of chromium hexavalent ion] which results in decreased expression of RAD51 protein (PMID 33677506)
- [zinc chromate results in increased abundance of chromium hexavalent ion] which results in increased expression of RALA mRNA (PMID 38479592)
- [zinc chromate results in increased abundance of chromium hexavalent ion] which results in decreased expression of RANBP1 mRNA (PMID 38479592)
- [zinc chromate results in increased abundance of chromium hexavalent ion] which results in increased expression of RANBP2 mRNA (PMID 38479592)
- [zinc chromate results in increased abundance of chromium hexavalent ion] which results in decreased expression of RANGAP1 mRNA (PMID 38479592)
- [zinc chromate results in increased abundance of chromium hexavalent ion] which results in decreased expression of RASSF1 mRNA (PMID 38479592)
- Vanadates inhibits the reaction [chromium hexavalent ion affects the localization of RB1 protein] (PMID 19377290)
- [zinc chromate results in increased abundance of chromium hexavalent ion] which results in increased expression of RBM43 mRNA (PMID 38479592)
- [zinc chromate results in increased abundance of chromium hexavalent ion] which results in decreased expression of RBMS3 mRNA (PMID 38479592)
- [zinc chromate results in increased abundance of chromium hexavalent ion] which results in increased expression of RCN1 mRNA (PMID 38479592)
- [zinc chromate results in increased abundance of chromium hexavalent ion] which affects the expression of RDH13 mRNA (PMID 38479592)
- [zinc chromate results in increased abundance of chromium hexavalent ion] which results in decreased expression of RDM1 mRNA (PMID 38479592)
- chromium hexavalent ion results in increased activity of and affects the localization of RELA protein (PMID 25448439)
- Luteolin inhibits the reaction [chromium hexavalent ion results in increased activity of and affects the localization of RELA protein] (PMID 25448439)
- [zinc chromate results in increased abundance of chromium hexavalent ion] which results in decreased expression of RFC2 mRNA (PMID 38479592)
- [zinc chromate results in increased abundance of chromium hexavalent ion] which results in decreased expression of RFC3 mRNA (PMID 38479592)
- [zinc chromate results in increased abundance of chromium hexavalent ion] which results in increased expression of RFK mRNA (PMID 38479592)
- [zinc chromate results in increased abundance of chromium hexavalent ion] which results in decreased expression of RFLNB mRNA (PMID 38479592)
- [zinc chromate results in increased abundance of chromium hexavalent ion] which results in increased expression of RFPL4A mRNA (PMID 38479592)
- [zinc chromate results in increased abundance of chromium hexavalent ion] which results in increased expression of RFPL4AL1 mRNA (PMID 38479592)
- [zinc chromate results in increased abundance of chromium hexavalent ion] which results in increased expression of RGS2 mRNA (PMID 38479592)
- [zinc chromate results in increased abundance of chromium hexavalent ion] which results in decreased expression of RHOB mRNA (PMID 38479592)
- [zinc chromate results in increased abundance of chromium hexavalent ion] which results in decreased expression of RING1 mRNA (PMID 38479592)
- [zinc chromate results in increased abundance of chromium hexavalent ion] which results in increased expression of RIOK2 mRNA (PMID 38479592)
- [zinc chromate results in increased abundance of chromium hexavalent ion] which results in increased expression of RIPK2 mRNA (PMID 38479592)
- [zinc chromate results in increased abundance of chromium hexavalent ion] which results in increased expression of RLF mRNA (PMID 38479592)
- [zinc chromate results in increased abundance of chromium hexavalent ion] which results in decreased expression of RMI2 mRNA (PMID 38479592)
- [zinc chromate results in increased abundance of chromium hexavalent ion] which results in increased expression of RNF19B mRNA (PMID 38479592)
- [zinc chromate results in increased abundance of chromium hexavalent ion] which results in decreased expression of RNF212 mRNA (PMID 38479592)
- [zinc chromate results in increased abundance of chromium hexavalent ion] which results in decreased expression of RNF216 mRNA (PMID 38479592)
- [zinc chromate results in increased abundance of chromium hexavalent ion] which results in decreased expression of RNF26 mRNA (PMID 38479592)
- [zinc chromate results in increased abundance of chromium hexavalent ion] which results in increased expression of ROCK2 mRNA (PMID 38479592)
- [zinc chromate results in increased abundance of chromium hexavalent ion] which results in increased expression of RPL17-C18ORF32 mRNA (PMID 38479592)
- [zinc chromate results in increased abundance of chromium hexavalent ion] which results in increased expression of RPL32P29 mRNA (PMID 38479592)
- [zinc chromate results in increased abundance of chromium hexavalent ion] which results in decreased expression of RPS2P32 mRNA (PMID 38479592)
- Sirolimus inhibits the reaction [chromium hexavalent ion results in increased phosphorylation of RPS6KB1 protein] (PMID 30236763)
- [zinc chromate results in increased abundance of chromium hexavalent ion] which results in decreased expression of RPTOR mRNA (PMID 38479592)
- [zinc chromate results in increased abundance of chromium hexavalent ion] which results in increased expression of RRAD mRNA (PMID 38479592)
- [zinc chromate results in increased abundance of chromium hexavalent ion] which results in decreased expression of RRM1 mRNA (PMID 38479592)
- [zinc chromate results in increased abundance of chromium hexavalent ion] which results in decreased expression of RRM2 mRNA (PMID 38479592)
- [zinc chromate results in increased abundance of chromium hexavalent ion] which results in increased expression of RRM2B mRNA (PMID 38479592)
- [zinc chromate results in increased abundance of chromium hexavalent ion] which results in decreased expression of RRP7A mRNA (PMID 38479592)
- [zinc chromate results in increased abundance of chromium hexavalent ion] which results in decreased expression of RRP7BP mRNA (PMID 38479592)
- [zinc chromate results in increased abundance of chromium hexavalent ion] which results in increased expression of RUNX1T1 mRNA (PMID 38479592)
- [zinc chromate results in increased abundance of chromium hexavalent ion] which results in decreased expression of SALL2 mRNA (PMID 38479592)
- [zinc chromate results in increased abundance of chromium hexavalent ion] which results in increased expression of SAMD9 mRNA (PMID 38479592)
- [zinc chromate results in increased abundance of chromium hexavalent ion] which results in decreased expression of SAPCD2 mRNA (PMID 38479592)
- [zinc chromate results in increased abundance of chromium hexavalent ion] which results in decreased expression of SARDH mRNA (PMID 38479592)
- [zinc chromate results in increased abundance of chromium hexavalent ion] which results in decreased expression of SARS2 mRNA (PMID 38479592)
- [zinc chromate results in increased abundance of chromium hexavalent ion] which results in increased expression of SAT1 mRNA (PMID 38479592)
- [zinc chromate results in increased abundance of chromium hexavalent ion] which results in increased expression of SBNO1 mRNA (PMID 38479592)
- [zinc chromate results in increased abundance of chromium hexavalent ion] which results in decreased expression of SCD mRNA (PMID 38479592)
- [zinc chromate results in increased abundance of chromium hexavalent ion] which results in decreased expression of SCFD2 mRNA (PMID 38479592)
- [zinc chromate results in increased abundance of chromium hexavalent ion] which results in increased expression of SCG2 mRNA (PMID 38479592)
- [zinc chromate results in increased abundance of chromium hexavalent ion] which results in increased expression of SDE2 mRNA (PMID 38479592)
- [zinc chromate results in increased abundance of chromium hexavalent ion] which results in increased expression of SEC11C mRNA (PMID 38479592)
- [zinc chromate results in increased abundance of chromium hexavalent ion] which results in increased expression of SEC61G mRNA (PMID 38479592)
- [zinc chromate results in increased abundance of chromium hexavalent ion] which results in increased expression of SEC62 mRNA (PMID 38479592)
- [zinc chromate results in increased abundance of chromium hexavalent ion] which results in increased expression of SELENOF mRNA (PMID 38479592)
- [zinc chromate results in increased abundance of chromium hexavalent ion] which results in increased expression of SELPLG mRNA (PMID 38479592)
- Sirolimus inhibits the reaction [chromium hexavalent ion results in increased expression of SEMA3A protein] (PMID 30236763)
- [zinc chromate results in increased abundance of chromium hexavalent ion] which results in increased expression of SEMA6D mRNA (PMID 38479592)
- [zinc chromate results in increased abundance of chromium hexavalent ion] which results in decreased expression of SEMA7A mRNA (PMID 38479592)
- [zinc chromate results in increased abundance of chromium hexavalent ion] which results in decreased expression of SEPTIN6 mRNA (PMID 38479592)
- [zinc chromate results in increased abundance of chromium hexavalent ion] which results in increased expression of SERINC1 mRNA (PMID 38479592)
- [zinc chromate results in increased abundance of chromium hexavalent ion] which results in increased expression of SERPINB7 mRNA (PMID 38479592)
- [zinc chromate results in increased abundance of chromium hexavalent ion] which results in decreased expression of SERPINE1 mRNA (PMID 38479592)
- [zinc chromate results in increased abundance of chromium hexavalent ion] which results in increased expression of SERPINE2 mRNA (PMID 38479592)
- [zinc chromate results in increased abundance of chromium hexavalent ion] which results in increased expression of SERPINI1 mRNA (PMID 38479592)
- [zinc chromate results in increased abundance of chromium hexavalent ion] which results in increased expression of SESN1 mRNA (PMID 38479592)
- [zinc chromate results in increased abundance of chromium hexavalent ion] which results in increased expression of SESN2 mRNA (PMID 38479592)
- [zinc chromate results in increased abundance of chromium hexavalent ion] which results in increased expression of SF3B6 mRNA (PMID 38479592)
- [zinc chromate results in increased abundance of chromium hexavalent ion] which results in increased expression of SFRP1 mRNA (PMID 38479592)
- [zinc chromate results in increased abundance of chromium hexavalent ion] which results in decreased expression of SFXN2 mRNA (PMID 38479592)
- [zinc chromate results in increased abundance of chromium hexavalent ion] which results in increased expression of SGK1 mRNA (PMID 38479592)
- [zinc chromate results in increased abundance of chromium hexavalent ion] which results in decreased expression of SGO1 mRNA (PMID 38479592)
- [zinc chromate results in increased abundance of chromium hexavalent ion] which results in decreased expression of SH3RF2 mRNA (PMID 38479592)
- [zinc chromate results in increased abundance of chromium hexavalent ion] which results in decreased expression of SH3RF3 mRNA (PMID 38479592)
- [zinc chromate results in increased abundance of chromium hexavalent ion] which results in decreased expression of SHCBP1 mRNA (PMID 38479592)
- [zinc chromate results in increased abundance of chromium hexavalent ion] which results in decreased expression of SHISA2 mRNA (PMID 38479592)
- [zinc chromate results in increased abundance of chromium hexavalent ion] which results in decreased expression of SHISA3 mRNA (PMID 38479592)
- [zinc chromate results in increased abundance of chromium hexavalent ion] which results in increased expression of SHQ1 mRNA (PMID 38479592)
- [zinc chromate results in increased abundance of chromium hexavalent ion] which results in decreased expression of SIMC1 mRNA (PMID 38479592)
- [zinc chromate results in increased abundance of chromium hexavalent ion] which results in increased expression of SIRPB1 mRNA (PMID 38479592)
- SIRT3 affects the susceptibility to chromium hexavalent ion (PMID 30715550)
- [zinc chromate results in increased abundance of chromium hexavalent ion] which results in decreased expression of SIVA1 mRNA (PMID 38479592)
- [zinc chromate results in increased abundance of chromium hexavalent ion] which results in decreased expression of SKA1 mRNA (PMID 38479592)
- [zinc chromate results in increased abundance of chromium hexavalent ion] which results in decreased expression of SKA3 mRNA (PMID 38479592)
- [zinc chromate results in increased abundance of chromium hexavalent ion] which results in increased expression of SLC14A1 mRNA (PMID 38479592)
- [zinc chromate results in increased abundance of chromium hexavalent ion] which results in decreased expression of SLC16A13 mRNA (PMID 38479592)
- [zinc chromate results in increased abundance of chromium hexavalent ion] which results in increased expression of SLC17A5 mRNA (PMID 38479592)
- [zinc chromate results in increased abundance of chromium hexavalent ion] which results in decreased expression of SLC19A1 mRNA (PMID 38479592)
- [zinc chromate results in increased abundance of chromium hexavalent ion] which results in decreased expression of SLC1A4 mRNA (PMID 38479592)
- [zinc chromate results in increased abundance of chromium hexavalent ion] which results in decreased expression of SLC27A4 mRNA (PMID 38479592)
- [zinc chromate results in increased abundance of chromium hexavalent ion] which results in increased expression of SLC30A1 mRNA (PMID 38479592)
- [zinc chromate results in increased abundance of chromium hexavalent ion] which results in decreased expression of SLC33A2 mRNA (PMID 38479592)
- [zinc chromate results in increased abundance of chromium hexavalent ion] which results in increased expression of SLC35F3 mRNA (PMID 38479592)
- [zinc chromate results in increased abundance of chromium hexavalent ion] which results in increased expression of SLC39A6 mRNA (PMID 38479592)
- [zinc chromate results in increased abundance of chromium hexavalent ion] which results in decreased expression of SLC6A17 mRNA (PMID 38479592)
- [zinc chromate results in increased abundance of chromium hexavalent ion] which results in increased expression of SLC71A1 mRNA (PMID 38479592)
- [zinc chromate results in increased abundance of chromium hexavalent ion] which results in decreased expression of SLC7A1 mRNA (PMID 38479592)
